NuA4/Tip60-HAT complex B
Homo sapiens, CORUM

The NuA4 histone acetyltransferase (HAT) multisubunit complex is responsible for acetylation of histone H4 and H2A N-terminal tails in yeast. The NuA4/Tip60 HAT complex is highly conserved in eukaryotes playing primary roles in transcription, cellular response to DNA damage, and cell cycle control.

Functions: DNA binding; histone acetyltransferase activity; nucleus; DNA topological change; DNA repair; DNA damage response; chromosome organization
Purification: anti tag coimmunoprecipitation
Reference: PMID 14966270

Subunits (8):
- ACTL6A (actin like 6A): Actin-like protein 6A
- DMAP1 (DNA methyltransferase 1 associated protein 1): DNA methyltransferase 1-associated protein 1
- EPC1 (enhancer of polycomb 1): Enhancer of polycomb homolog 1
- KAT5 (lysine acetyltransferase 5): Histone acetyltransferase KAT5
- MORF4L1 (mortality factor 4 like 1): Mortality factor 4-like protein 1
- RUVBL1 (RuvB like AAA ATPase 1): RuvB-like 1
- RUVBL2 (RuvB like AAA ATPase 2): RuvB-like 2
- TRRAP (transformation/transcription domain associated protein): Transformation/transcription domain-associated protein
